Organism: Homo sapiens
Source: OmniPath curated transcription factor targets (part 3 of 3)

Targets, with the resources that list them, continued:
- MFAP1: CollecTRI, DoRothEA, DoRothEA-A, HTRI, HTRIdb, RegNetwork, TRED; PMID 12747840
- SLC25A1: CollecTRI, ENCODE-proximal, ExTRI; PMID 21722518
- BAG2: CollecTRI, DoRothEA, ExTRI, NTNU.Curated, TRRUST; PMID 22146591
- FGF21: ENCODE-distal
- TNS3: DoRothEA, ENCODE-distal, ReMap
- EIF3C: CollecTRI, DoRothEA, DoRothEA-A, HTRI, HTRIdb, RegNetwork, TFactS, TRED; PMID 12747840
- NCAPG2: HTRIdb; PMID 18414489
- DENND1C: ENCODE-distal
- APRT: ENCODE-proximal
- THBS1: ARACNe-GTEx, CollecTRI, DoRothEA, ENCODE-distal, ExTRI, TFactS; PMID 10871348, 14519204, 18583030, 20876797
- S100PBP: ENCODE-proximal
- ASCL2: CollecTRI, DoRothEA, DoRothEA-A, HTRI, HTRIdb, RegNetwork, TRED; PMID 12695333
- SLC3A2: DoRothEA, ENCODE-proximal, HTRIdb, ReMap; PMID 18414489
- ATF1 (activating transcription factor 1): ENCODE-proximal
- HSP90AA2P: CollecTRI, DoRothEA, DoRothEA-A, ExTRI, HTRIdb, TFactS; PMID 12695333, 20170530
- TAS1R3: ENCODE-proximal
- QTRT1: ENCODE-proximal
- ISG20: CollecTRI, DoRothEA, DoRothEA-A, HTRI, HTRIdb, JASPAR, RegNetwork, TRED; PMID 12695333
- GAL: CollecTRI, DoRothEA, HTRI, HTRIdb; PMID 12695333
- MYBPC3: ENCODE-proximal
- PAX8: HTRIdb; PMID 18414489
- ING5: DoRothEA, ENCODE-proximal, ReMap
- MEIS1: CollecTRI, DoRothEA, DoRothEA-A, HTRI, HTRIdb, RegNetwork, TRED; PMID 12747840
- PARD6B: ENCODE-proximal
- PNP: HTRIdb; PMID 18414489
- DTWD1: ENCODE-proximal
- ATPSCKMT: ENCODE-proximal
- HK1: KEGG
- PALS2: ENCODE-distal
- HERPUD1: CollecTRI, DoRothEA, DoRothEA-A, ENCODE-proximal, HOCOMOCO, HTRI, HTRIdb, JASPAR, RegNetwork, TRED; PMID 12695333
- CDK11B: CollecTRI, DoRothEA, HTRIdb, TFactS; PMID 11983916, 18414489
- GSK3B (glycogen synthase kinase 3 beta): CollecTRI, DoRothEA, DoRothEA-A, HTRI, HTRIdb, RegNetwork, TRED; PMID 12695333
- U2SURP: CollecTRI, DoRothEA, HTRI, HTRIdb; PMID 12747840
- DCLRE1B: ENCODE-proximal
- SLC17A9: ENCODE-distal, ENCODE-proximal
- TXN: CollecTRI, DoRothEA, DoRothEA-A, GEREDB, HTRI, HTRIdb, RegNetwork, TRED; PMID 12695333, 16099847
- CRAT: CollecTRI, DoRothEA, DoRothEA-A, HTRI, HTRIdb, RegNetwork, TRED; PMID 12747840
- PARP1: CollecTRI, DoRothEA, DoRothEA-A, ExTRI, HTRI, HTRIdb, NTNU.Curated, RegNetwork, TRED; PMID 12695333, 23277454
- FARSB: ENCODE-proximal
- ITGB1: CollecTRI, DoRothEA, DoRothEA-A, ExTRI, GEREDB, HTRI, HTRIdb, NTNU.Curated, RegNetwork, TRED; PMID 11381265, 12695333, 16878156
- POP1: CollecTRI, DoRothEA, ENCODE-proximal, HTRI, HTRIdb; PMID 12695333, 18414489
- C3: ENCODE-distal
- ZBTB35: DoRothEA, ENCODE-proximal, ReMap
- NLE1: ENCODE-proximal
- UCP3: CollecTRI, DoRothEA, DoRothEA-A, HOCOMOCO, HTRI, HTRIdb, JASPAR, RegNetwork, TRED; PMID 12695333
- PECR: ENCODE-distal
- SLC2A4: CollecTRI, DoRothEA, DoRothEA-A, HTRI, HTRIdb, RegNetwork, TRED; PMID 12695333
- POLR1C: ARACNe-GTEx, DoRothEA, ENCODE-proximal, RegNetwork, TRED
- C9orf43: CollecTRI, DoRothEA, DoRothEA-A, ENCODE-proximal, HTRI, HTRIdb, RegNetwork, TRED; PMID 12747840
- CXCL2: ARACNe-GTEx, CollecTRI, DoRothEA, DoRothEA-A, HTRI, HTRIdb, RegNetwork, TRED; PMID 12695333
- PFAS: CollecTRI, ENCODE-proximal, Pavlidis2021; PMID 18628958
- MAN1C1: DoRothEA, ENCODE-distal, ReMap
- EEF1D: ENCODE-proximal
- REPIN1: ENCODE-proximal
- LONP1: ENCODE-proximal
- PROM1: CollecTRI, DoRothEA, ExTRI, TRRUST; PMID 22945648
- CYP3A4: CollecTRI, DoRothEA, TRRUST; PMID 14575816
- BCL2: CollecTRI, DoRothEA, DoRothEA-A, ExTRI, HTRI, HTRIdb, RegNetwork, TFactS, TRED, TRRUST; PMID 12695333, 16316993, 17404573, 18809243, 19201832, 19649202, 24167291, 8036017
- ZCCHC7: ENCODE-proximal
- RTBDN: ENCODE-distal
- KRT75 (keratin 75): ENCODE-distal
- CHEK2: CollecTRI, DoRothEA, TRRUST; PMID 23269272
- KDM5B: ENCODE-distal
- PPP1R7 (protein phosphatase 1 regulatory subunit 7): CollecTRI, DoRothEA, DoRothEA-A, HTRI, HTRIdb, RegNetwork, TRED; PMID 12695333
- MYCT1: CollecTRI, ExTRI, SIGNOR; PMID 11909865, 22672838
- PPIA: DoRothEA, ENCODE-proximal, HTRIdb, RegNetwork, TRED; PMID 18414489
- TAF12: ENCODE-proximal
- UBA52: CollecTRI, DoRothEA, DoRothEA-A, ENCODE-proximal, HTRI, HTRIdb, RegNetwork, TRED; PMID 12695333
- OPTN: ENCODE-distal
- GLS2 (glutaminase 2): KEGG
- FXN: CollecTRI, DoRothEA, DoRothEA-A, HTRI, HTRIdb, RegNetwork, TRED; PMID 12695333
- SLC28A2 (solute carrier family 28 member 2): CollecTRI, DoRothEA, DoRothEA-A, HTRI, HTRIdb, RegNetwork, TRED; PMID 12747840
- CACNA2D4: ENCODE-distal
- NOL7: CollecTRI, DoRothEA, DoRothEA-A, ENCODE-proximal, HTRI, HTRIdb, TRRUST; PMID 20206243
- MGME1: ENCODE-proximal
- IMPDH2: CollecTRI, Pavlidis2021, SIGNOR; PMID 18628958, 18677108
- RTP5: ENCODE-proximal
- CARD6: ENCODE-distal
- PBRM1: ENCODE-proximal
- DNAJC2: ENCODE-proximal
- SUMO3: HTRIdb; PMID 18414489
- CD58: HTRIdb; PMID 18414489
- TBX2: ENCODE-proximal
- STAT5A: ENCODE-distal
- PIGF: CollecTRI, DoRothEA, DoRothEA-A, HTRI, HTRIdb, RegNetwork, TRED; PMID 12747840
- LAMTOR2: ENCODE-proximal
- IRF3 (interferon regulatory factor 3): CollecTRI, DoRothEA, DoRothEA-A, HTRI, HTRIdb, RegNetwork, TRED; PMID 12695333
- NFE2L2: CollecTRI, DoRothEA, ENCODE-proximal, ReMap, SIGNOR; PMID 29731393
- NKAIN4: ENCODE-proximal
- SPAST: CollecTRI, DoRothEA, DoRothEA-A, HTRI, HTRIdb, RegNetwork, TRED; PMID 12747840
- APC: CollecTRI, DoRothEA, DoRothEA-A, ExTRI, HTRI, HTRIdb, RegNetwork, TRED; PMID 12695333, 22911891
- PER1: CollecTRI, DoRothEA, DoRothEA-A, HTRI, HTRIdb, ReMap, RegNetwork, TRED; PMID 12695333
- PTPRS: HTRIdb; PMID 18414489
- RSBN1: ENCODE-proximal
- LPCAT1: HTRIdb; PMID 18414489
- GALT: CollecTRI, DoRothEA, DoRothEA-A, HTRI, HTRIdb, RegNetwork, TRED; PMID 12695333
- PDE4A: DoRothEA, ENCODE-proximal, HOCOMOCO, JASPAR, ReMap
- PLCG2: DoRothEA, ENCODE-distal, ReMap
- RABL6: ENCODE-distal
- QDPR (quinoid dihydropteridine reductase): CollecTRI, DoRothEA, DoRothEA-A, HTRI, HTRIdb, RegNetwork, TRED; PMID 12695333
- KRI1: ENCODE-proximal
- FADS3 (fatty acid desaturase 3): DoRothEA, ENCODE-distal, RegNetwork, TRED
- RAB20 (RAB20, member RAS oncogene family): HTRIdb; PMID 18414489
- AZI2: KEGG
- GUCA2A: ENCODE-proximal
- H2AC18: DoRothEA, HTRIdb, RegNetwork, TRED; PMID 18414489
- APEX1: CollecTRI, DoRothEA, DoRothEA-A, DoRothEA-reviews, ENCODE-proximal, HTRI, HTRIdb, RegNetwork, TFactS, TRED; PMID 11085504, 11983916, 12695333, 14519204
- RAD50: CollecTRI, ENCODE-proximal, ExTRI; PMID 20940401
- TSPYL2: HTRIdb; PMID 18414489
- ACSBG2: ENCODE-proximal
- BAGE2: ENCODE-proximal
- ALDH2: CollecTRI, DoRothEA, HTRI, HTRIdb; PMID 12695333
- SNRPE: ENCODE-proximal
- TSC2 (TSC complex subunit 2): CollecTRI, DoRothEA, DoRothEA-A, ExTRI, HTRI, HTRIdb, RegNetwork, TRED; PMID 12695333, 18056446
- TPSAB1: ENCODE-proximal
- SPI1 (Spi-1 proto-oncogene): ENCODE-distal
- SPHK1: ENCODE-distal
- NDC1 (NDC1 transmembrane nucleoporin): ENCODE-distal
- TNPO2: ENCODE-proximal
- SURF6: CollecTRI, DoRothEA, DoRothEA-A, ENCODE-proximal, HTRI, HTRIdb, RegNetwork, TRED; PMID 12695333
- MAPK1: CollecTRI, DoRothEA, ENCODE-proximal, ExTRI, TRRUST; PMID 16596619, 20144848, 21933022, 22789855, 23617883, 8013639
- GCN1: CollecTRI, ENCODE-proximal, TFactS; PMID 11085504
- RNH1: ENCODE-proximal
- SURF2: CollecTRI, DoRothEA, TRRUST; PMID 10858544
- FRMD1 (FERM domain containing 1): ENCODE-proximal
- RPL32: CollecTRI, DoRothEA, ENCODE-proximal, RegNetwork, TFactS, TRED; PMID 11085504, 11983916
- PLET1 (placenta expressed transcript 1): ENCODE-proximal
- VMA22: HTRIdb; PMID 18414489
- ALDH9A1: CollecTRI, DoRothEA, DoRothEA-A, HTRI, HTRIdb, RegNetwork, TFactS, TRED; PMID 12747840
- GTF2H2: CollecTRI, DoRothEA, DoRothEA-A, HTRI, HTRIdb, RegNetwork, TFactS, TRED; PMID 12747840
- CPLANE1: HTRIdb; PMID 18414489
- NAT10: CollecTRI, DoRothEA, DoRothEA-A, ENCODE-proximal, HOCOMOCO, HTRI, HTRIdb, RegNetwork, TRED; PMID 12747840
- VGF: DoRothEA, HTRIdb, RegNetwork, TRED; PMID 18414489
- TUBGCP2: ENCODE-distal
- CD38: CollecTRI, DoRothEA, TRRUST; PMID 11519042
- INSM1: CollecTRI, DoRothEA, DoRothEA-A, HTRI, HTRIdb, RegNetwork, TRED; PMID 12695333
- CBX5: CollecTRI, DoRothEA, DoRothEA-A, ENCODE-proximal, HTRI, HTRIdb, RegNetwork, TRED; PMID 12747840
- NFIL3: ARACNe-GTEx, CollecTRI, DoRothEA, DoRothEA-A, HTRI, HTRIdb, RegNetwork, TRED; PMID 12747840
- RPSA: ENCODE-proximal
- RAB3IL1: ENCODE-distal
- HNRNPDL (heterogeneous nuclear ribonucleoprotein D like): CollecTRI, DoRothEA, DoRothEA-A, HTRI, HTRIdb, RegNetwork, TRED; PMID 12695333
- ODC1: CollecTRI, DoRothEA, DoRothEA-A, ENCODE-proximal, ExTRI, GEREDB, HTRI, HTRIdb, IntAct, NTNU.Curated, RegNetwork, TFactS, TRED, TRRUST; PMID 10380878, 10581008, 11050389, 11306486, 11331080, 12435808, 12565711, 14519204 and 28 more
- CGREF1: ENCODE-proximal
- MRPL4: ENCODE-proximal
- CCN4: ENCODE-proximal
- MRGPRF: ENCODE-distal
- RAET1E: ENCODE-distal
- DHX34 (DExH-box helicase 34): ENCODE-proximal
- HINT1: CollecTRI, DoRothEA, DoRothEA-A, HTRI, HTRIdb, RegNetwork, TRED; PMID 12747840
- SERPINE1: ARACNe-GTEx, CollecTRI, DoRothEA, ENCODE-proximal, HTRI, HTRIdb; PMID 12695333, 18414489
- GARS1: ENCODE-proximal
- PGC: ENCODE-distal, HTRIdb; PMID 18414489
- IPO7: CollecTRI, DoRothEA, ENCODE-proximal, TRRUST; PMID 22284678
- TP73: CollecTRI, DoRothEA, TRRUST; PMID 11115495
- CD2: HTRIdb; PMID 18414489
- ZNF587: ENCODE-distal
- GRAMD1A: ENCODE-distal
- ADK (adenosine kinase): DoRothEA, ENCODE-proximal, ReMap
- SRSF2: CollecTRI, ENCODE-proximal, TFactS; PMID 11085504
- PCYT1B: ENCODE-distal
- TPM2 (tropomyosin 2): CollecTRI, DoRothEA, DoRothEA-A, HOCOMOCO, HTRI, HTRIdb, JASPAR, RegNetwork, TRED; PMID 12695333
- FAM174C: HTRIdb; PMID 18414489
- RPS27A (ribosomal protein S27a): DoRothEA, ENCODE-proximal, RegNetwork, TRED
- CTXN1: ENCODE-distal
- SLBP: CollecTRI, DoRothEA, DoRothEA-A, HTRI, HTRIdb, RegNetwork, TRED; PMID 12695333
- MST1: CollecTRI, DoRothEA, DoRothEA-A, ENCODE-distal, HTRI, HTRIdb, RegNetwork, TRED, TRRUST; PMID 12695333, 24499724
- JUNB: ARACNe-GTEx, CollecTRI, DoRothEA, DoRothEA-A, ExTRI, HTRI, HTRIdb, RegNetwork, TRED, TRRUST; PMID 12695333, 18414489, 18838534, 2123531, 7775604
- ARPC5L: DoRothEA, HTRIdb, ReMap; PMID 18414489
- GLA: CollecTRI, DoRothEA, DoRothEA-A, HTRI, HTRIdb, RegNetwork, TRED; PMID 12695333
- NDUFA7: ENCODE-proximal
- LAIR1: CollecTRI, DoRothEA, DoRothEA-A, HTRI, HTRIdb, RegNetwork, TRED; PMID 12747840
- URB2: ENCODE-proximal
- NFX1: ENCODE-proximal
- ZNF451: CollecTRI, DoRothEA, DoRothEA-A, HTRI, HTRIdb, RegNetwork, TRED; PMID 12747840
- ATIC: CollecTRI, ENCODE-proximal, Pavlidis2021; PMID 18628958
- WDR36: CollecTRI, DoRothEA, DoRothEA-A, HTRI, HTRIdb, RegNetwork, TRED; PMID 12747840
- SRM: CollecTRI, DoRothEA, DoRothEA-A, ENCODE-proximal, ExTRI, HTRI, HTRIdb, RegNetwork, TFactS, TRED; PMID 11085504, 11983916, 12695333, 14519204, 20103729
- FMO5 (flavin containing dimethylaniline monoxygenase 5): ENCODE-distal
- DPY30: CollecTRI, DoRothEA, DoRothEA-A, HTRI, HTRIdb, TFactS; PMID 12747840
- SMN1: CollecTRI, DoRothEA, DoRothEA-A, HTRI, HTRIdb, TFactS; PMID 12747840
- GMPR2: ENCODE-proximal
- YIPF3: ENCODE-proximal
- LRRC61: ENCODE-distal
- DDX54: ENCODE-proximal
- YBX3: ARACNe-GTEx, CollecTRI, DoRothEA, DoRothEA-A, HTRI, HTRIdb, RegNetwork, TFactS, TRED; PMID 12747840
- SAE1: CollecTRI, ENCODE-proximal, ExTRI; PMID 22679563
- CYB561: ENCODE-proximal
- PHLDA2 (pleckstrin homology like domain family A member 2): HTRIdb; PMID 18414489
- HSD17B6: HTRIdb; PMID 18414489
- TNFRSF8 (TNF receptor superfamily member 8): CollecTRI, DoRothEA, DoRothEA-A, HTRI, HTRIdb, JASPAR, RegNetwork, TRED; PMID 12695333
- PRDX3: CollecTRI, DoRothEA, DoRothEA-A, ExTRI, GEREDB, ORegAnno, RegNetwork, TRED, TRRUST; PMID 12011429, 19408305
- PHF2: HTRIdb; PMID 18414489
- RPS6KB1: ENCODE-proximal, HTRIdb; PMID 18414489
- BMP7: DoRothEA, ENCODE-proximal, ReMap
- RGS2: CollecTRI, DoRothEA, DoRothEA-A, HOCOMOCO, HTRI, HTRIdb, RegNetwork, TRED; PMID 12695333
- BAGE3: ENCODE-proximal
- MDM2: CollecTRI, DoRothEA, DoRothEA-A, ExTRI, GEREDB, HOCOMOCO, HTRI, HTRIdb, JASPAR, NTNU.Curated, RegNetwork, TRED; PMID 10348347, 12695333, 15655352, 19649205
- AKR1C1: ENCODE-distal
- IMPA2: CollecTRI, DoRothEA, DoRothEA-A, HTRI, HTRIdb, RegNetwork, TRED; PMID 12695333
- GNG11: ENCODE-distal
- PMAIP1: ARACNe-GTEx, CollecTRI, DoRothEA, ExTRI, NTNU.Curated, TFactS, TRRUST; PMID 18042711, 22216287
- COX20: ENCODE-proximal
- POLD2: CollecTRI, DoRothEA, DoRothEA-A, HTRI, HTRIdb, RegNetwork, TRED; PMID 12695333
- NEK6: DoRothEA, ENCODE-distal, ReMap
- EIF2A: ENCODE-proximal
- RAVER1: ENCODE-proximal
- PPP2R3C: ENCODE-proximal
- GPANK1 (G-patch domain and ankyrin repeats 1): HTRIdb; PMID 18414489
- SNAP29: ENCODE-proximal
- POLG2: CollecTRI, DoRothEA, ENCODE-proximal, ExTRI, RegNetwork, TRED; PMID 18335064
- UCP1: CollecTRI, DoRothEA, DoRothEA-A, HTRI, HTRIdb, RegNetwork, TRED; PMID 12695333
- HSD11B2: CollecTRI, DoRothEA, DoRothEA-A, HTRI, HTRIdb, RegNetwork, TRED; PMID 12695333
- FOXL1: ENCODE-proximal
- GTF3C2: ENCODE-proximal
- MTTP: ENCODE-distal
- NFIX: DoRothEA, ENCODE-proximal, ReMap
- GNLY: HTRIdb; PMID 18414489
- STAR: ENCODE-distal
- ECD: ENCODE-distal
- APP: CollecTRI, DoRothEA, DoRothEA-A, HTRI, HTRIdb, RegNetwork, TRED; PMID 12695333
- SLA: CollecTRI, DoRothEA, DoRothEA-A, HTRI, HTRIdb, RegNetwork, TRED; PMID 12695333
- TM9SF1: ENCODE-proximal
- RBPJ: DoRothEA, ENCODE-distal, ReMap
- QSOX1: ENCODE-distal
- CEP95: ENCODE-proximal
- FAM217B: ENCODE-proximal
- GPX2: ENCODE-distal
- UXT: CollecTRI, DoRothEA, DoRothEA-A, HTRI, HTRIdb, RegNetwork, TFactS, TRED; PMID 12747840
- ICAM1: ARACNe-GTEx, CollecTRI, DoRothEA, DoRothEA-A, ENCODE-proximal, HTRI, HTRIdb, RegNetwork, TRED; PMID 12695333
- AMN: ENCODE-distal
- KRT6A: ENCODE-distal
- BRD9: ENCODE-proximal
- APPBP2: ENCODE-proximal
- CNST (consortin, connexin sorting protein): ENCODE-proximal
- PUS1: ENCODE-proximal
- SLIT1: CollecTRI, DoRothEA, DoRothEA-A, HTRI, HTRIdb, RegNetwork, TRED; PMID 12747840
- COA4: ENCODE-proximal
- LIG3: ENCODE-proximal
- ARF1: CollecTRI, DoRothEA, DoRothEA-A, HTRI, HTRIdb, JASPAR, RegNetwork, TRED; PMID 12695333
- MUC1: CollecTRI, DoRothEA, DoRothEA-A, HTRI, HTRIdb, RegNetwork, TRED; PMID 12695333
- KIAA1586: CollecTRI, DoRothEA, DoRothEA-A, HTRI, HTRIdb, RegNetwork, TRED; PMID 12747840
- KRAS: CollecTRI, DoRothEA, ExTRI, TRRUST; PMID 10672043, 21252116, 22081066, 8076602
- HSF2BP: DoRothEA, ENCODE-proximal, HOCOMOCO, JASPAR, RegNetwork, TRED
- FABP3: ENCODE-distal
- PRIM1: HTRIdb; PMID 18414489
- PPP1R10 (protein phosphatase 1 regulatory subunit 10): ENCODE-proximal
- C2CD2: ENCODE-proximal
- PAFAH2: ENCODE-proximal
- SLF2: HTRIdb; PMID 18414489
- POLDIP2 (DNA polymerase delta interacting protein 2): DoRothEA, HTRIdb, RegNetwork, TRED; PMID 18414489
- CTAG2 (cancer/testis antigen 2): ENCODE-distal
- CDKN2A: CollecTRI, DoRothEA, ExTRI, GEREDB, SIGNOR, TFactS; PMID 10914736, 11062467, 11360201, 11507042, 11593429, 12835716, 15199070, 15361884 and 10 more
- THRB: KEGG
- TBC1D16 (TBC1 domain family member 16): ENCODE-distal
- CCDC86: ENCODE-proximal
- EP300: CollecTRI, DoRothEA, TRRUST; PMID 12776737
- RPL8 (ribosomal protein L8): DoRothEA, ENCODE-proximal, RegNetwork, TRED
- TAF1D: ENCODE-proximal
- HIGD2A: ENCODE-proximal
- THOC3: HTRIdb; PMID 18414489
- HLA-A: CollecTRI, DoRothEA, SIGNOR, TRRUST; PMID 8206526
- LINC00304: ENCODE-proximal
- UBE2L3: DoRothEA, ENCODE-proximal, RegNetwork, TRED
- ALG3: ENCODE-proximal
- PRKCSH: DoRothEA, HTRIdb, RegNetwork, TRED; PMID 18414489
- ASGR1 (asialoglycoprotein receptor 1): ENCODE-proximal
- TAFA5: ENCODE-proximal
- HNRNPA1: CollecTRI, DoRothEA, DoRothEA-A, ENCODE-proximal, HTRI, HTRIdb, RegNetwork, SIGNOR, TFactS, TRED, TRRUST; PMID 12695333, 12747840, 20010808
- HSPA9: CollecTRI, DoRothEA, ENCODE-proximal, RegNetwork, TFactS, TRED; PMID 11983916
- TKFC: ENCODE-distal
- AMZ2: ENCODE-proximal
- ARFGEF2: ENCODE-proximal
- GPS1: HTRIdb; PMID 18414489
- HNRNPK: ENCODE-proximal
- CTSC: DoRothEA, ENCODE-proximal, RegNetwork, TRED
- CARD8: ENCODE-distal, ENCODE-proximal
- POLB: CollecTRI, DoRothEA, DoRothEA-A, HTRI, HTRIdb, RegNetwork, TRED; PMID 12695333
- NOP14: ENCODE-proximal
- LTAP1: ENCODE-proximal
- CRLF1 (cytokine receptor like factor 1): ENCODE-distal
- FGL1: ENCODE-distal
- C1QTNF6: HTRIdb; PMID 18414489
- VHL: CollecTRI, DoRothEA, DoRothEA-A, ExTRI, HTRI, HTRIdb, RegNetwork, TRED; PMID 12695333, 22286234
- NHP2: ENCODE-proximal
- FAM135B (family with sequence similarity 135 member B): HTRIdb; PMID 18414489
- ARHGDIA: ENCODE-proximal
- IGSF1 (immunoglobulin superfamily member 1): ENCODE-distal
- EEF1G: HTRIdb; PMID 18414489
- NOD1: CollecTRI, DoRothEA, DoRothEA-A, HTRI, HTRIdb, RegNetwork, TRED; PMID 12695333
- PYCR3: ENCODE-proximal
- SRSF6: ENCODE-proximal
- SLC1A5: ARACNe-GTEx, DoRothEA, ENCODE-proximal, KEGG, ReMap
- SRSF1: CollecTRI, DoRothEA, DoRothEA-A, ENCODE-proximal, ExTRI, HTRI, HTRIdb, RegNetwork, TFactS, TRED, TRRUST; PMID 12747840, 18414489, 22545246, 23935626
- TSEN2: HTRIdb; PMID 18414489
- B3GAT3: ENCODE-proximal
- HK2: CollecTRI, ExTRI, NTNU.Curated, SIGNOR; PMID 17785433
- NEFM: CollecTRI, DoRothEA, DoRothEA-A, HTRI, HTRIdb, RegNetwork, TRED; PMID 12695333
- STAT6: CollecTRI, DoRothEA, DoRothEA-A, HTRI, HTRIdb, RegNetwork, TRED; PMID 12695333
- UBFD1: ENCODE-proximal
- PFDN4: ENCODE-proximal
- TLCD1: ENCODE-proximal
- CENPL: ENCODE-proximal
- ZNF595: ENCODE-proximal
- TRPM2: ENCODE-proximal
- H2BC6 (H2B clustered histone 6): CollecTRI, HTRI, HTRIdb; PMID 12747840
- INSR: CollecTRI, DoRothEA, DoRothEA-A, HOCOMOCO, HTRI, HTRIdb, JASPAR, ReMap, RegNetwork, TRED; PMID 12695333
- WRN: CollecTRI, DoRothEA, DoRothEA-A, GEREDB, ORegAnno, RegNetwork, TRED, TRRUST; PMID 12842909
- RMI2: ENCODE-distal
- TRIM33 (tripartite motif containing 33): ENCODE-proximal
- RPL27: CollecTRI, DoRothEA, DoRothEA-A, ENCODE-proximal, HTRI, HTRIdb, RegNetwork, TFactS, TRED; PMID 11085504, 12747840
- CHCT1: ENCODE-proximal
- IL4R: ENCODE-proximal
- CPTP: ENCODE-proximal
- SLC2A2: KEGG
- SYTL2: HTRIdb; PMID 18414489
- SNRPB: CollecTRI, DoRothEA, DoRothEA-A, HTRI, HTRIdb, RegNetwork, TFactS, TRED; PMID 12747840
- SPDL1: ENCODE-distal
- TWNK: ENCODE-proximal
- ISM2: ENCODE-distal
- IGF2BP1: CollecTRI, DoRothEA, ExTRI, HTRIdb, TRRUST; PMID 21252116, 21779431, 18414489
- IL2 (interleukin 2): CollecTRI, DoRothEA, DoRothEA-A, ExTRI, HTRI, HTRIdb, RegNetwork, TRED; PMID 10702306, 12695333, 1349016, 8962093, 9417120
- COMT: ENCODE-proximal
- DUS3L: ENCODE-proximal
- COL9A3: ENCODE-distal
- PTBP1: CollecTRI, DoRothEA, ENCODE-proximal, SIGNOR, TRRUST; PMID 20010808
- VEGFA: CollecTRI, DoRothEA, ExTRI, KEGG, SIGNOR, TRRUST; PMID 12368264, 17785433, 18809243, 19147754, 19398483, 19738061, 22002305, 23028984
- DGCR8: ENCODE-proximal
- P2RY11: ENCODE-proximal
- PKP1: CollecTRI, DoRothEA, DoRothEA-A, HTRI, HTRIdb, RegNetwork, TRED; PMID 12695333
- CD70 (CD70 molecule): ENCODE-distal
- CEACAM5 (CEA cell adhesion molecule 5): CollecTRI, DoRothEA, DoRothEA-A, HTRI, HTRIdb, RegNetwork, TRED; PMID 12695333
- EIF5A2: CollecTRI, DoRothEA, DoRothEA-A, HTRI, HTRIdb, JASPAR, RegNetwork, TRED; PMID 12695333
- UBXN11: ENCODE-distal
- PSMB1: CollecTRI, DoRothEA, DoRothEA-A, HTRI, HTRIdb, RegNetwork, TRED; PMID 12695333
- SEPTIN1: HTRIdb; PMID 18414489
- ESR2: HTRIdb; PMID 18414489
- DPEP1: ENCODE-distal
- ZFP36 (ZFP36 zinc finger CCCH-type): ARACNe-GTEx, CollecTRI, DoRothEA, HTRI, HTRIdb; PMID 12695333
- ILF3: ENCODE-proximal
- PNN (pinin, desmosome associated protein): ENCODE-proximal
- ESF1: ENCODE-proximal
- UIMC1: HTRIdb; PMID 18414489
- EMC9: ENCODE-proximal, HTRIdb; PMID 18414489
- EIF6: ENCODE-proximal
- FASLG (Fas ligand): CollecTRI, DoRothEA, ExTRI, RegNetwork, TFactS, TRED, TRRUST; PMID 10734130, 11050389, 12655294, 14519204, 14563113, 15302589, 20101459, 20155283
- CCDC116: ENCODE-proximal
- IPO4: ENCODE-proximal, HTRIdb; PMID 18414489
- SETD6: ENCODE-proximal
- CST5: CollecTRI, DoRothEA, DoRothEA-A, HOCOMOCO, HTRI, HTRIdb, JASPAR, RegNetwork, TRED; PMID 12695333
- LMF1: ENCODE-proximal
- ACYP2: CollecTRI, DoRothEA, DoRothEA-A, HTRI, HTRIdb, RegNetwork, TRED; PMID 12747840
- RRP1: ENCODE-proximal
- PKN1: ENCODE-proximal
- CCDC181: HTRIdb; PMID 18414489
- MAP2K7: ENCODE-proximal
- HCFC1: ENCODE-distal
- RPS8: ENCODE-proximal
- CSF1: CollecTRI, ENCODE-distal, ExTRI; PMID 8981358
- CFB: HTRIdb; PMID 18414489
- NANP: ENCODE-proximal
- LSR: ENCODE-distal
- CCND2: CollecTRI, DoRothEA, DoRothEA-A, ExTRI, KEGG, RegNetwork, SIGNOR, TFactS, TRED, TRRUST; PMID 10508165, 10956386, 11060032, 11264343, 11511535, 14519204, 14660677, 15988028 and 4 more
- RARB: CollecTRI, DoRothEA, DoRothEA-A, HTRI, HTRIdb, RegNetwork, TFactS, TRED; PMID 11085504, 12695333
- BAG1: HTRIdb; PMID 18414489
- TUBD1: ENCODE-proximal, HTRIdb; PMID 18414489
- H2AX: HTRIdb; PMID 18414489
- RNFT1: ENCODE-proximal
- MAGEA12: ENCODE-distal
- ATP8B1: ENCODE-distal
- MET: CollecTRI, DoRothEA, DoRothEA-A, HTRI, HTRIdb, RegNetwork, TRED; PMID 12695333
- PGK1: CollecTRI, DoRothEA, ENCODE-distal, TRRUST; PMID 18809243
- PRPF6 (pre-mRNA processing factor 6): ENCODE-proximal
- TGFB3: CollecTRI, DoRothEA, DoRothEA-A, HTRI, HTRIdb, RegNetwork, TRED; PMID 12695333
- HEY1: KEGG
- PTPA: CollecTRI, DoRothEA, DoRothEA-A, HTRI, HTRIdb, ReMap, RegNetwork, TFactS, TRED; PMID 12747840
- DDX18: CollecTRI, DoRothEA, DoRothEA-A, DoRothEA-reviews, HTRI, HTRIdb, RegNetwork, TFactS, TRED, TRRUST; PMID 12747840, 14519204, 8861962
- RAB34: ENCODE-distal
- LRRC41: ENCODE-proximal
- GP1BB: ENCODE-proximal
- DDX11: CollecTRI, DoRothEA, DoRothEA-A, HTRI, HTRIdb, RegNetwork, TRED; PMID 12747840
- ZNF234: CollecTRI, DoRothEA, DoRothEA-A, HTRI, HTRIdb, RegNetwork, TRED; PMID 12747840
- TRMT2A: ENCODE-proximal
- TAF8: CollecTRI, DoRothEA, HTRI, HTRIdb; PMID 12695333
- GOLPH3: CollecTRI, DoRothEA, DoRothEA-A, HTRI, HTRIdb, RegNetwork, TRED; PMID 12747840
- HMGN2: CollecTRI, DoRothEA, DoRothEA-A, HTRI, HTRIdb, RegNetwork, TFactS, TRED; PMID 11085504, 12695333
- CPN2: ENCODE-distal
- NIT1 (nitrilase 1): CollecTRI, DoRothEA, DoRothEA-A, HTRI, HTRIdb, RegNetwork, TRED; PMID 12695333
- RPL10A: ENCODE-proximal
- PHF19: DoRothEA, ENCODE-proximal, ReMap
- NKD1: ENCODE-distal
- HNRNPA2B1: CollecTRI, DoRothEA, DoRothEA-A, HTRI, HTRIdb, RegNetwork, SIGNOR, TFactS, TRED, TRRUST; PMID 12695333, 12747840, 20010808
- MUC5B: CollecTRI, DoRothEA, HTRI, HTRIdb; PMID 12695333
- APC2: ENCODE-distal
- PIK3R5: ENCODE-distal
- FXR1: CollecTRI, DoRothEA, DoRothEA-A, HTRI, HTRIdb, RegNetwork, TRED; PMID 12747840
- TERT: CollecTRI, DoRothEA, DoRothEA-A, ExTRI, HTRI, HTRIdb, KEGG, KEGG-MEDICUS, NTNU.Curated, Pavlidis2021, RegNetwork, TFactS, TRED, TRRUST; PMID 10022128, 10491298, 10606235, 10637317, 10723141, 10786671, 10914736, 11274400 and 66 more
- DBP: DoRothEA, ENCODE-proximal, HOCOMOCO, RegNetwork, TRED
- PLD6: ENCODE-proximal
- PCK2: ENCODE-proximal, HTRIdb; PMID 18414489
- SEPTIN9: DoRothEA, ENCODE-proximal, ReMap
- MRPL40: DoRothEA, ENCODE-proximal, RegNetwork, TRED
- LZTR1: DoRothEA, ENCODE-proximal, RegNetwork, TRED
- MAG: ENCODE-proximal
- MTHFD2: ENCODE-proximal
- PRR15L: ENCODE-distal
- AP2S1: ENCODE-proximal
- OSGEPL1: KEGG
- GTF3C4: ENCODE-proximal
- SCFD2: ENCODE-proximal
- FAXDC2 (fatty acid hydroxylase domain containing 2): ENCODE-distal
- CLNS1A (chloride nucleotide-sensitive channel 1A): CollecTRI, DoRothEA, HTRI, HTRIdb; PMID 12695333
- ABHD4: HTRIdb; PMID 18414489
- MTHFD1: CollecTRI, DoRothEA, DoRothEA-A, HTRI, HTRIdb, RegNetwork, TFactS, TRED; PMID 12747840, 12808131, 18414489
- SLC13A3: ENCODE-distal
- ST3GAL3: CollecTRI, DoRothEA, SIGNOR, TRRUST; PMID 22547830
- NPM1: CollecTRI, DoRothEA, DoRothEA-reviews, ENCODE-proximal, ExTRI, FANTOM4, NTNU.Curated, RegNetwork, TFactS, TRED; PMID 11085504, 11983916, 14519204, 15589822, 16857742, 23271972
- NTNG1: HTRIdb; PMID 18414489
- PIP4P1: HTRIdb; PMID 18414489
- ABAT: HTRIdb; PMID 18414489
- GAPDH (glyceraldehyde-3-phosphate dehydrogenase): CollecTRI, DoRothEA, DoRothEA-A, HTRI, HTRIdb, RegNetwork, TRED; PMID 12695333
- EBI3: ENCODE-distal
- NAP1L1: CollecTRI, DoRothEA, DoRothEA-A, HTRI, HTRIdb, RegNetwork, TFactS, TRED; PMID 12747840
- THAP7: ENCODE-proximal
- RPUSD1: ENCODE-proximal, HTRIdb; PMID 18414489
- NFE2: CollecTRI, DoRothEA, TRRUST; PMID 18838534
- PSMG1: CollecTRI, DoRothEA, DoRothEA-A, HTRI, HTRIdb, RegNetwork, TFactS, TRED; PMID 12747840
- TMA16: ENCODE-proximal
- GTPBP4 (GTP binding protein 4): ENCODE-proximal, HTRIdb; PMID 18414489
- SFMBT1: CollecTRI, DoRothEA, DoRothEA-A, HTRI, HTRIdb, RegNetwork, TRED; PMID 12747840
- TRPM5: ENCODE-proximal
- BRIX1: ENCODE-proximal
- PTGER2 (prostaglandin E receptor 2): CollecTRI, DoRothEA, DoRothEA-A, HTRI, HTRIdb, RegNetwork, TRED; PMID 12695333
- AGPAT3: DoRothEA, ENCODE-proximal, JASPAR, ReMap
- NTN3: CollecTRI, DoRothEA, DoRothEA-A, HOCOMOCO, HTRI, HTRIdb, RegNetwork, TRED; PMID 12695333
- SLC4A1: ENCODE-distal
- NOP16: CollecTRI, ENCODE-proximal, ExTRI, NTNU.Curated, Pavlidis2021; PMID 18373870, 24835310
- SLC16A6: ENCODE-proximal
- BCR: CollecTRI, DoRothEA, ENCODE-proximal, ExTRI, ReMap, SIGNOR; PMID 19602047, 26179066
- SET: ENCODE-proximal
- SKAP1 (src kinase associated phosphoprotein 1): ENCODE-distal
- HSH2D: ENCODE-distal
- CSDE1: CollecTRI, DoRothEA, DoRothEA-A, ENCODE-proximal, HTRI, HTRIdb, TFactS; PMID 12747840
- TBX4: ENCODE-proximal
- GATA4: CollecTRI, DoRothEA, ExTRI, TRRUST; PMID 23239811
- GLTPD2 (glycolipid transfer protein domain containing 2): ENCODE-distal
- SLC39A5: ENCODE-distal
- PLA2G4A: CollecTRI, DoRothEA, DoRothEA-A, HTRI, HTRIdb, RegNetwork, TRED; PMID 12695333
- ORMDL3: ENCODE-distal
- HEATR6: ENCODE-proximal
- TFF3: ENCODE-distal
- NFKBIL1: CollecTRI, DoRothEA, DoRothEA-A, HTRI, HTRIdb, RegNetwork, TRED; PMID 12747840
- RAD23A: ENCODE-proximal
- LDHB: CollecTRI, DoRothEA, ENCODE-proximal, KEGG, TFactS; PMID 11983916
- RALGDS: DoRothEA, ENCODE-proximal, HOCOMOCO, ReMap
- TRIP13: DoRothEA, ENCODE-proximal, HTRIdb, RegNetwork, TRED; PMID 18414489
- RPLP2: ENCODE-proximal
- CEP72: ENCODE-proximal, HTRIdb; PMID 18414489
- MNX1: CollecTRI, DoRothEA, DoRothEA-A, HTRI, HTRIdb, JASPAR, RegNetwork, TRED; PMID 12695333
- RPL26: CollecTRI, DoRothEA, DoRothEA-A, HTRI, HTRIdb, RegNetwork, TFactS, TRED; PMID 11085504, 12747840
- CDH3: CollecTRI, DoRothEA, TRRUST; PMID 19882246
- LY86: DoRothEA, ENCODE-distal, RegNetwork, TRED
- COL4A1: CollecTRI, DoRothEA, DoRothEA-A, HTRI, HTRIdb, RegNetwork, TRED; PMID 12695333
- NUP155: CollecTRI, DoRothEA, DoRothEA-A, HTRI, HTRIdb, RegNetwork, TFactS, TRED; PMID 12747840, 18414489

Transcription factor: MYC (MYC proto-oncogene, bHLH transcription factor)
